# Penicillium expansum Drug Metabolism (SMP0128650)

Organism: Homo sapiens
Category: Metabolic

## Compounds and other labels in the diagram
Amino acids; Protein